nak homeo

Organism: Plasmodium falciparum 3D7
Source: Malaria Parasite Metabolic Pathways (MPMP)

Roles in the map and the genes that fill them:
- PF3D7_0621000
